The Dentilisin (Dentilisin) Family (TC 9.B.355)
===============================================

Transporter Classification Database family. Class 9: Incompletely Characterized Transport Systems; subclass 9.B: Putative transport proteins. 2 transport systems.

9.B.355.1.1  The four component dentilisin cell surface protease complex of 400 kDa. The 4 protein constituents are PrtP, PrcA, PrcB, and Msp (Godovikova et al. 2011). The major outer sheath protein (Msp or MOSP) has a bipartite domain architecture and exists as periplasmic and outer membrane-spanning conformers (Anand et al. 2013). The Msp complex depolarized and increased the conductance of the HeLa cell membrane in a manner which was not strongly selective for Na+, K+, Ca2+, and Cl- ions. Cell-attached patches of HeLa cell membrane exposed to the Msp complex exhibited short-lived channels with a slope conductance of 0.4 nS in physiologically normal saline (Mathers et al. 1996). Pore-forming activities of recombinant Msp in black lipid model membrane assays and in HeLa cell membranes were similar to those reported for the native protein, supporting the hypothesis that Msp cytotoxicity is due to its pore-forming activity (Fenno et al. 1998). The oligomeric outer membrane-associated complex binds fibronectin and disrupts several intracellular responses.It may form a large-diameter β-barrel porin (Godovikova et al. 2019). The Msp protein is also listed with TC# 1.B.38.1.4.
  Example: Dentilisin complex of Treponema denticola consisting of PrtP, PrcA, PrcB and Msp.
  Substrates: protein
  Proteins: P96091 - Serine protease (Dentilisin) from Treponema denticola - Treponema denticola - 1 TMS; B8YNY4 - PrcB - Treponema denticola - 2 TMS; Q8VP60 - Dentilisin associated protein - Treponema denticola - 1 TMS; Q56256 - Major outer sheath protein - Treponema denticola - 1 TMS

9.B.355.2.1  
  Substrates: protein